Reaction: octanoyl-CoA (MNXM1093479) + malonyl-CoA (MNXM1106093) + H(+) (MNXM1) = 3-oxodecanoyl-CoA (MNXM1104685) + CO2 (MNXM13) + CoA (MNXM727276)
Mass and charge balanced.
Compounds:
- octanoyl-CoA (MNXM1093479; chebi:57386), C29H46N7O17P3S, charge -4, SMILES CCCCCCCC(=O)SCCNC(=O)CCNC(=O)[C@H](O)C(C)(C)COP(=O)([O-])OP(=O)([O-])OC[C@H]1O[C@@H](N2C=NC3=C2N=CN=C3N)[C@H](O)[C@@H]1OP(=O)([O-])[O-]
- malonyl-CoA (MNXM1106093; chebi:57384), C24H33N7O19P3S, charge -5, SMILES CC(C)(COP(=O)([O-])OP(=O)([O-])OC[C@H]1O[C@@H](N2C=NC3=C2N=CN=C3N)[C@H](O)[C@@H]1OP(=O)([O-])[O-])[C@@H](O)C(=O)NCCC(=O)NCCSC(=O)CC(=O)[O-]
- H(+) (MNXM1; mnx:PROTON), H, charge 1, SMILES [H+]
- 3-oxodecanoyl-CoA (MNXM1104685; chebi:62548), C31H48N7O18P3S, charge -4, SMILES CCCCCCCC(=O)CC(=O)SCCNC(=O)CCNC(=O)[C@H](O)C(C)(C)COP(=O)([O-])OP(=O)([O-])OC[C@H]1O[C@@H](N2C=NC3=C2N=CN=C3N)[C@H](O)[C@@H]1OP(=O)([O-])[O-]
- CO2 (MNXM13; chebi:16526), CO2, charge 0, SMILES O=C=O
- CoA (MNXM727276; chebi:57287), C21H32N7O16P3S, charge -4, SMILES CC(C)(COP(=O)([O-])OP(=O)([O-])OC[C@H]1O[C@@H](N2C=NC3=C2N=CN=C3N)[C@H](O)[C@@H]1OP(=O)([O-])[O-])[C@@H](O)C(=O)NCCC(=O)NCCS

The same reaction in each source database:
- SABIO-RK: Malonyl-CoA + Octanoyl-CoA = Coenzyme A + CO2 + 3-Oxodecanoyl-CoA

Names: very-long-chain 3-oxoacyl-CoA synthase
EC numbers: 2.3.1.199 (very-long-chain 3-oxoacyl-CoA synthase)
Source identifiers: SABIO-RK 15886
MetaNetX MNXR195255
